Disease: Pulmonary fibrosis and/or bone marrow failure, telomere-related
KEGG disease H02569
Category: Hematologic disease

Pulmonary fibrosis and/or bone marrow failure, telomere-related (PFBMFT) is also known as human telomere biology disorders, or short telomere syndromes. PFBMFT is a group of hereditary disorders caused by inherited loss-of-function mutations in telomere associated genes. It has a wide phenotypic spectrum that include bone marrow failure, pulmonary and liver fibrosis, mucocutaneous fragility, and predisposition to myelodysplastic syndromes and cancer.

Genes
- (PFBMFT1) TERT (telomerase reverse transcriptase)
- (PFBMFT2) TERC (telomerase RNA component)
- (PFBMFT3) RTEL1 (regulator of telomere elongation helicase 1)
- (PFBMFT4) PARN (poly(A)-specific ribonuclease)
- (PFBMFT5) ZCCHC8 (zinc finger CCHC-type containing 8)
- (PFBMFT6) RPA1 (replication protein A1)
- (PFBMFT7) NAF1 (nuclear assembly factor 1 ribonucleoprotein)
- (PFBMFT8) POT1 (protection of telomeres 1)
- (PFBMFT9) NOP10 (NOP10 ribonucleoprotein)

Pathways
- Nucleotide excision repair (hsa03420)

Networks
- Nucleotide excision repair (nt06502)
- Double-strand break repair (nt06506)
- Interstrand crosslink repair (nt06508)
- DNA replication (nt06509)
- Telomere length regulation (nt06510)

Parent group
- Idiopathic pulmonary fibrosis

Classification
- Human diseases in ICD-11 classification > 03 Diseases of the blood or blood-forming organs > Anaemias or other erythrocyte disorders > 3A70  Aplastic anaemia
- Pathway-based classification of diseases > Replication, repair and transcription > nt06509  DNA replication
- Pathway-based classification of diseases > Replication, repair and transcription > nt06510  Telomere length regulation
- Pathway-based classification of diseases > Replication, repair and transcription > nt06502  Nucleotide excision repair
- Pathway-based classification of diseases > Replication, repair and transcription > nt06506  Double-strand break repair
- Pathway-based classification of diseases > Replication, repair and transcription > nt06508  Interstrand crosslink repair

Cross-references
- ICD-11: 3A70.0
- OMIM: 614742 614743 616373 616371 618674 619767 620365 620367 620400

References
- Gansner JM et al. Pulmonary fibrosis, bone marrow failure, and telomerase mutation. N Engl J Med 366:1551-3 (2012) doi:10.1056/NEJMc1200999
- Yamaguchi H et al. Mutations in TERT, the gene for telomerase reverse transcriptase, in aplastic anemia. N Engl J Med 352:1413-24 (2005) PMID:15814878 [PFBMFT1]
- Vulliamy T et al. Association between aplastic anaemia and mutations in telomerase RNA. Lancet 359:2168-70 (2002) PMID:12090986 [PFBMFT2]
- Stuart BD et al. Exome sequencing links mutations in PARN and RTEL1 with familial pulmonary fibrosis and telomere shortening. Nat Genet 47:512-7 (2015) PMID:25848748 [PFBMFT3 PFBMFT4]
- Gable DL et al. ZCCHC8, the nuclear exosome targeting component, is mutated in familial pulmonary fibrosis and is required for telomerase RNA maturation. Genes Dev 33:1381-1396 (2019) PMID:31488579 [PFBMFT5]
- Sharma R et al. Gain-of-function mutations in RPA1 cause a syndrome with short telomeres and somatic genetic rescue. Blood 139:1039-1051 (2022) PMID:34767620 [PFBMFT6]
- Stanley SE et al. Loss-of-function mutations in the RNA biogenesis factor NAF1 predispose to pulmonary fibrosis-emphysema. Sci Transl Med 8:351ra107 (2016) PMID:27510903 [PFBMFT7]
- Kelich J et al. Telomere dysfunction implicates POT1 in patients with idiopathic pulmonary fibrosis. J Exp Med 219:213140 (2022) PMID:35420632 [PFBMFT8]
- Kannengiesser C et al. First heterozygous NOP10 mutation in familial pulmonary fibrosis. Eur Respir J 55:1902465 (2020) PMID:32139460 [PFBMFT9]
